Organism: Streptomyces sp. (strain CL190)

Sub-pathway: 1-deoxy-D-xylulose 5-phosphate from D-glyceraldehyde 3-phosphate and pyruvate
Step 1 of 1: 1-deoxy-D-xylulose-5-phosphate synthase, gene dxs, UniProt Q9RBN6, EC 2.2.1.7
  D-glyceraldehyde 3-phosphate + pyruvate + H(+) = 1-deoxy-D-xylulose 5-phosphate + CO2 [RHEA:12605]
  Cofactors: Mg(2+), thiamine diphosphate
  Evidence for the pathway: by sequence model

Pathway: 1-deoxy-D-xylulose 5-phosphate biosynthesis (metabolic intermediate biosynthesis) in Streptomyces sp. (strain CL190).
